MNXR97785: reaction in the MetaNetX namespace

Reaction: NADH (MNXM10) + 2,5-diamino-6-hydroxy-4-(5-phosphoribosylamino)-pyrimidine (MNXM1103734) = NAD(+) (MNXM8) + 2 5 diamino 6 ribitylamino 4 3H pyrimidinone 5 phosphate (MNXM90774)
Not balanced or not checked.

The same reaction in each source database:
- BiGG DROPPRx: Nicotinamide adenine dinucleotide + 2 5 diamino 6 ribitylamino 4 3H  pyrimidinone 5  phosphate C9H16N5O8P = H+ + Nicotinamide adenine dinucleotide - reduced + 2 5 Diamino 6 hydroxy 4  5  phosphoribosylamino  pyrimidine C9H14N5O8P
